# COPRS-PRMT5-RUNX1-CBFB complex

Organism: Homo sapiens
Source: CORUM
Cell line: U2OS cells
Purification: pull down
Reference: PMID 22193545

The capacity of COPR5 to associate with CBFB was conirmed by ChIP experiments, suggesting that COPR5 could be targeted via the RUNX1 complex to promoters.

Subunits (4):
- PRMT5 (protein arginine methyltransferase 5): Protein arginine N-methyltransferase 5
- COPRS (coordinator of PRMT5 and differentiation stimulator): Coordinator of PRMT5 and differentiation stimulator
- CBFB (core-binding factor subunit beta): Core-binding factor subunit beta
- RUNX1 (RUNX family transcription factor 1): Runt-related transcription factor 1

Synonyms: COPR5-PRMT5-RUNX1-CBFB complex
Functions: DNA-templated transcription; muscle cell differentiation
